BioModels MODEL1204280026: Sarma2012 - Interaction topologies of MAPK cascade (M2_K2_USEQ_short_duration_signal)

Publication: PMID 22748295

Sarma2012 - Interaction topologies of MAPK cascade (M2_K2_USEQ_short_duration_signal)
The paper presents the various interaction topologies between the kinases and phosphatases of MAPK cascade. They are represented as M1, M2, M3 and M4. The kinases of the cascades are MKKK, MKK and MK, and Phos1, Phos2 and Phos3 are phosphatases of the system. All three kinases in a M1 type network have specific phosphatases Phos1, Phos2 and Phos3 for the dephosphorylation process. In a M2 type system, kinases MKKK and MKK are dephosphorylated by Phos1 and MK is dephosphorylated by Phos2. The architecture of system like M3 is such that MKKK gets dephosphorylated by Phos1, whereas Phos2 dephosphorylates both MKK and MK. Finally, the MAPK cascade exhibiting more complex design of interaction such as M4 is such that MKKK and MKK are dephosphorylated by Phos1 whereas MKK and MK are dephosphorylated by Phos2. In addition, as it is plausible that the kinases can sequester their respective phosphatases by binding to them, this is considered in the design of the systems (PSEQ-sequestrated system; USEQ-Unsequestrated system). The robustness of different interaction designs of the systems is checked, considering both MichaelisMenten type kinetics (K1) and elementary mass action kinetics (K2). In the living systems, the MAPK cascade transmit both short and long duration signals where short duration signals trigger proliferation and long duration signals trigger cell differentiation. These signal variants are considered to interpret the systems behaviour. It is also tested how the robustness and signal response behaviour of K2 models are affected when K2 assumes quasi steady state (QSS). The combinations of the above variants resulted in 40 models (MODEL1204280001-40). All these 40 models are available from BioModels Database .
Models that correspond to type M4 with mass-action kinetics K2, in four condition 1) USEQ [ MODEL1204280020 - M4_K2_USEQ], 2) PSEQ [ MODEL1204280024 - M4_K2_PSEQ], 3) QSS_USEQ [ MODEL1204280036 - M4_K2_QSS_USEQ] and 4) QSS_PSEQ [ MODEL1204280040 - M4_K2_QSS_PSEQ] are available from the curated branch. The remaining 36 models can be accessed from the non-curated branch.
This model [ MODEL1204280026 - M2_K2_USEQ_short_duration_signal] correspond to type M2 with mass action kinetics K2, in short_duration_signal and USEQ (Unsequestrated ) condition. This model can accessed from the non-curated branch of BioModels Database .
This model is described in the article:
Different designs of kinase-phosphatase interactions and phosphatase sequestration shapes the robustness and signal flow in the MAPK cascade.
Sarma U, Ghosh I.
BMC Syst Biol. 2012 Jul 2;6(1):82.
Abstract:
ABSTRACT:
BACKGROUND: The three layer mitogen activated protein kinase (MAPK) signaling cascade exhibits different designs of interactions between its kinases and phosphatases. While the sequential interactions between the three kinases of the cascade are tightly preserved, the phosphatases of the cascade, such as MKP3 and PP2A, exhibit relatively diverse interactions with their substrate kinases. Additionally, the kinases of the MAPK cascade can also sequester their phosphatases. Thus, each topologically distinct interaction design of kinases and phosphatases could exhibit unique signal processing characteristics, and the presence of phosphatase sequestration may lead to further fine tuning of the propagated signal. RESULTS:
We have built four models of the MAPK cascade, each model with identical kinase-kinase interactions but unique kinases-phosphatases interactions. Our simulations unravelled that MAPK cascade's robustness to external perturbations is a function of nature of interaction between its kinases and phosphatases. The cascade's output robustness was enhanced when phosphatases were sequestrated by their target kinases. We uncovered a novel implicit/hidden negative feedback loop from the phosphatase MKP3 to its upstream kinase Raf-1, in a cascade resembling the B cell MAPK cascade. Notably, strength of the feedback loop was reciprocal to the strength of phosphatases' sequestration and stronger sequestration abolished the feedback loop completely. An experimental method to verify the presence of the feedback loop is also proposed. We further showed, when the models were activated by transient signal, memory (total time taken by the cascade output to reach its unstimulated level after removal of signal) of a cascade was determined by the specific designs of interaction among its kinases and phosphatases. CONCLUSIONS:
Differences in interaction designs among the kinases and phosphatases can differentially shape the robustness and signal response behaviour of the MAPK cascade and phosphatase sequestration dramatically enhances the robustness to perturbations in each of the cascade. An implicit negative feedback loop was uncovered from our analysis and we found that strength of the negative feedback loop is reciprocally related to the strength of phosphatase sequestration. Duration of output phosphorylation in response to a transient signal was also found to be determined by the individual cascade's kinase-phosphatase interaction design.

Compartments: compartment (size 1)

Species
- MK: symbol species_1; initial 1200
- MKK-PP: symbol species_2; initial 0
- MK_MKK-PP: symbol species_3; initial 0
- MK-P: symbol species_4; initial 0
- MK-P_MKK-PP: symbol species_5; initial 0
- MK-PP: symbol species_6; initial 0
- MKK: symbol species_7; initial 1200
- MKKK-P: symbol species_8; initial 0
- MKK_MKKK-P: symbol species_9; initial 0
- MKK-P: symbol species_10; initial 0
- MKK-P_MKKK-P: symbol species_11; initial 0
- P2: symbol species_12; initial 200
- MKKK: symbol species_13; initial 300
- MKKK_Sig: symbol species_14; initial 0
- Sig: symbol species_15; initial 10
- MKKK-P_P1: symbol species_16; initial 0
- P1: symbol species_17; initial 100
- MKK-P_P1: symbol species_18; initial 0
- MKK-PP_P1: symbol species_19; initial 0
- MKK_P1: symbol species_20; initial 0
- MK-PP_P2: symbol species_21; initial 0
- MK-P_P2: symbol species_22; initial 0
- MK_P2: symbol species_23; initial 0
- MKKK_P1: symbol species_24; initial 0

Reactions
1. 15: MK + MKK-PP <=> MK_MKK-PP
   modifiers: MK, MKK-PP, MK_MKK-PP
   rate = compartment_1 * (k1 * species_1 * species_2 - k2 * species_3)
   with k1 = 0.02, k2 = 1
2. 16: MK_MKK-PP => MK-P + MKK-PP
   modifier: MK_MKK-PP
   rate = compartment_1 * k1 * species_3
   with k1 = 0.01
3. 17: MK-P + MKK-PP <=> MK-P_MKK-PP
   modifiers: MK-P, MKK-PP, MK-P_MKK-PP
   rate = compartment_1 * (k1 * species_4 * species_2 - k2 * species_5)
   with k1 = 0.032, k2 = 1
4. 18: MK-P_MKK-PP => MK-PP + MKK-PP
   modifier: MK-P_MKK-PP
   rate = compartment_1 * k1 * species_5
   with k1 = 15
5. 19: MK-PP + P2 <=> MK-PP_P2
   modifiers: MK-PP, P2, MK-PP_P2
   rate = compartment_1 * (k1 * species_6 * species_12 - k2 * species_21)
   with k1 = 0.045, k2 = 1
6. 20: MK-PP_P2 => MK-P + P2
   modifier: MK-PP_P2
   rate = compartment_1 * k1 * species_21
   with k1 = 0.092
7. 21: MK-P + P2 <=> MK-P_P2
   modifiers: MK-P, P2, MK-P_P2
   rate = compartment_1 * (k1 * species_4 * species_12 - k2 * species_22)
   with k1 = 0.01, k2 = 1
8. 22: MK-P_P2 => MK + P2
   modifier: MK-P_P2
   rate = compartment_1 * k1 * species_22
   with k1 = 0.086
9. 23: MK_P2 <=> MK + P2
   modifiers: MK_P2, MK, P2
   rate = compartment_1 * (k1 * species_23 - k2 * species_1 * species_12)
   with k1 = 0, k2 = 0
10. 6: MKK + MKKK-P <=> MKK_MKKK-P
   modifiers: MKK, MKKK-P, MKK_MKKK-P
   rate = compartment_1 * (k1 * species_7 * species_8 - k2 * species_9)
   with k1 = 0.02, k2 = 1
11. 7: MKK_MKKK-P => MKK-P + MKKK-P
   modifier: MKK_MKKK-P
   rate = compartment_1 * k1 * species_9
   with k1 = 0.01
12. 8: MKK-P + MKKK-P <=> MKK-P_MKKK-P
   modifiers: MKK-P, MKKK-P, MKK-P_MKKK-P
   rate = compartment_1 * (k1 * species_10 * species_8 - k2 * species_11)
   with k1 = 0.032, k2 = 1
13. 9: MKK-P_MKKK-P => MKK-PP + MKKK-P
   modifier: MKK-P_MKKK-P
   rate = compartment_1 * k1 * species_11
   with k1 = 15
14. 10: MKK-PP + P1 <=> MKK-PP_P1
   modifiers: MKK-PP, P1, MKK-PP_P1
   rate = compartment_1 * (k1 * species_2 * species_17 - k2 * species_19)
   with k1 = 0.045, k2 = 1
15. 11: MKK-PP_P1 => MKK-P + P1
   modifier: MKK-PP_P1
   rate = compartment_1 * k1 * species_19
   with k1 = 0.092
16. 12: MKK-P + P1 <=> MKK-P_P1
   modifiers: MKK-P, P1, MKK-P_P1
   rate = compartment_1 * (k1 * species_10 * species_17 - k2 * species_18)
   with k1 = 0.01, k2 = 1
17. 13: MKK-P_P1 => MKK + P1
   modifier: MKK-P_P1
   rate = compartment_1 * k1 * species_18
   with k1 = 0.086
18. 14: MKK_P1 <=> MKK + P1
   modifiers: MKK_P1, MKK, P1
   rate = compartment_1 * (k1 * species_20 - k2 * species_7 * species_17)
   with k1 = 0, k2 = 0
19. 1: MKKK + Sig <=> MKKK_Sig
   modifiers: MKKK, Sig, MKKK_Sig
   rate = compartment_1 * (k1 * species_13 * species_15 - k2 * species_14)
   with k1 = 0.02, k2 = 1
20. 2: MKKK_Sig => MKKK-P + Sig
   modifier: MKKK_Sig
   rate = compartment_1 * k1 * species_14
   with k1 = 1
21. 3: MKKK-P + P1 <=> MKKK-P_P1
   modifiers: MKKK-P, P1, MKKK-P_P1
   rate = compartment_1 * (k1 * species_8 * species_17 - k2 * species_16)
   with k1 = 0.02, k2 = 1
22. 4: MKKK-P_P1 => MKKK + P1
   modifier: MKKK-P_P1
   rate = compartment_1 * k1 * species_16
   with k1 = 0.086
23. 5: MKKK_P1 <=> MKKK + P1
   modifiers: MKKK_P1, MKKK, P1
   rate = compartment_1 * (k1 * species_24 - k2 * species_13 * species_17)
   with k1 = 0, k2 = 0

Parameters
parameter_1 (quantity_1) = 0

Events
- 1: when time >= 600, set species_15 = 0, species_14 = 0